Candidate Homo sapiens genes, from OCR of the figure and alias matching: DIABLO, AKT1, PIK3CG, CASP6, TP53, PTEN, CASP3, CASP9, CYCS, MDM2, CASP7, BCL2L1, BCL2, BAX, CHEK2, CHEK1, MCL1, ATR, ATM, MYBL2, CDK2, BAK1, RB1, RBL2, BID, RBL1, RUMY1, E2F1, TFDP1, E2F2, SRGAP2, RUMY2, RUMY4, ING2

Caption: The influence of TP53 on FAM72 paralogs directly regulates the cell cycle in cancer. Upon a stressful DNA-damaging signal (e.g., gamma irradiation), TP53 gets activated to mediate cell arrest in G0 to give the cell quiescence for cell repair or, if impossible, to induce the alternative pathway for apoptosis. TP53-mediated cell cycle arrest is conveyed by CDKN1A (p21) causing inhibition of the cell-cycle promoting the CDK4/6-E2Fx pathway; consequently, the G1/S phase genes remain blocked. The TP53-CDKN1A-CDK4/6 pathway also causes activation of DREAM, which in turn blocks FAM72 expression via the CHR element within the IGR of the |-SRGAP2–FAM72-| master gene.
Paper: FAM72, Glioblastoma Multiforme (GBM) and Beyond. Nguyen Thi Thanh Ho, et al. Cancers (Basel). 2021 Mar;13(5):1025. PMC7957592, F7
Pathway figure: Influence of TP53 on FAM72 paralogs directly regulates the cell cycle in cancer
